SOX3: innate immunity interactions
Curated in InnateDB. Organism: Homo sapiens.

Complex of 3 interactors (transcriptional regulation; SOX3 dna). electrophoretic mobility shift assay, PMID 19799567
TGIF1 interacts with SOX3 (physical association; SOX3 dna). electrophoretic mobility supershift assay, testicular cancer cell line, PMID 22293114